# 5-hydroxytryptamine receptor 4
KEGG ortholog K04160
Symbol: HTR4

[Pathways]
  Calcium signaling pathway (map04020)
  cAMP signaling pathway (map04024)
  Neuroactive ligand-receptor interaction (map04080)
  Neuroactive ligand signaling (map04082)
  Serotonergic synapse (map04726)

[Functional classification]
  KEGG Orthology (KO) > Brite Hierarchies > Protein families: signaling and cellular processes > G protein-coupled receptors
  G protein-coupled receptors > Rhodopsin family > Biogenic amine > Serotonin

[Genes in model organisms]
  Homo sapiens (human): HTR4
  Mus musculus (house mouse): Htr4
  Rattus norvegicus (rat): Htr4
  Danio rerio (zebrafish): htr4, si:dkey-247m21.3, 797212

[Cross-references]
  GO: 0004993

[References]
  Blondel O et al. Cloning, expression, and pharmacology of four human 5-hydroxytryptamine 4 receptor isoforms produced by alternative splicing in the carboxyl terminus. J Neurochem 70:2252-61 (1998) PMID:9603189
